# HERV1;Other
Organism: Homo sapiens
Source: Surfaceome, subclasses

Members (10):
1. ERVFC1, ERVFRD-1, ERVMER34-1, ERVPABLB-1, ERVS71-1, ERVV-1, ERVV-2, ERVW-1, Q9N2J8, Q9N2K0